Pathway figure: Renshen Baidu powder protects ulcerative colitis via inhibiting the PI3K/Akt/NFKB signaling pathway
Paper: Renshen Baidu powder protects ulcerative colitis via inhibiting the PI3K/Akt/NF-κB signaling pathway. Zhen Ye, et al. Front Pharmacol. 2022;13:880589. PMC9399752, F11

Caption: Major pathways of RSBDP treating UC. In a PDK1-dependent way, activated PI3K stimulates Akt activation. IKK is a downstream signal transduction pathway that can be regulated by activated Akt. The IKK complex is composed of the two catalytic subunits IKK-α and IKK-β and the regulatory subunit IKK-γ. The activated IKK phosphorylated its substrate IκB so that the NF-κB subunit p65 and p50 were transferred from cytoplasm to nucleus to activate NF-κB. The activated NF-κB can promote pro-inflammatory cytokines and increase the levels of cytokines, such as IL-6 and TNF-α. In this research, RSBDP can inhibit the phosphorylation of PI3K, Akt, and NF-κB while upregulating the NF-κB inhibitor protein IκB and downregulating the activator protein IKK, thus blocking the activation of the PI3K/Akt/NF-κB signaling pathway and treating UC.
